Class: enzyme

Ligands:
- Approved drug: 6-aminocaproic acid (inhibitor, binding, selective; pIC50 4.4; human; PMID 24900876)
- Approved drug: aprotinin [BPTI] (inhibitor, binding; pIC50 6.8; human; PMID 17666018)
- Approved drug: tranexamic acid (inhibitor, binding; pIC50 3.6; human; PMID 17666018)
- WX-UK1 (inhibitor, inhibition; pKi 5.8; human; PMID 15841327)
- bis-triazole derivative 10 (inhibitor, inhibition; pKi 9.1; human; PMID 22276953)

Target: plasminogen
Family: S1: Chymotrypsin
Genes: human PLG; mouse Plg; rat Plg